Curated chemical-gene interactions, Comparative Toxicogenomics Database
Organism: Homo sapiens

Interactions in context:
- ACHE protein results in increased hydrolysis of the compound (PMID 20669006)
- ACHE protein results in increased metabolism of the compound (PMID 22230262)
- the compound inhibits the reaction [BCHE protein results in increased hydrolysis of phenyl valerate] (PMID 28299395)
- BCHE protein results in increased hydrolysis of the compound (PMID 28299395)
- mipafox inhibits the reaction [BCHE protein results in increased hydrolysis of the compound] (PMID 28299395)
- Phenylmethylsulfonyl Fluoride inhibits the reaction [BCHE protein results in increased hydrolysis of the compound] (PMID 28299395)
- phenyl valerate inhibits the reaction [BCHE protein results in increased hydrolysis of the compound] (PMID 28299395)
- profenamine inhibits the reaction [BCHE protein results in increased hydrolysis of the compound] (PMID 28299395)
- Tetraisopropylpyrophosphamide inhibits the reaction [BCHE protein results in increased hydrolysis of the compound] (PMID 28299395)

Compound: acetylthiocholine iodide (MeSH C543539)
